Curated chemical-gene interactions, Comparative Toxicogenomics Database
Organism: Danio rerio

Interactions in context:
- [the compound co-treated with hexabromocyclododecane co-treated with tetrabromobisphenol A co-treated with tetrabromobisphenol-S-bis(2,3-dibromopropyl ether) co-treated with hexabromobenzene] results in decreased expression of ACO1 protein (PMID 18258299)
- [the compound co-treated with hexabromocyclododecane co-treated with tetrabromobisphenol A co-treated with tetrabromobisphenol-S-bis(2,3-dibromopropyl ether) co-treated with hexabromobenzene] results in decreased expression of ALDH6A1 protein (PMID 18258299)
- [the compound co-treated with hexabromocyclododecane co-treated with tetrabromobisphenol A co-treated with tetrabromobisphenol-S-bis(2,3-dibromopropyl ether) co-treated with hexabromobenzene] results in increased expression of ALDH6A1 protein (PMID 18258299)
- [the compound co-treated with hexabromocyclododecane co-treated with tetrabromobisphenol A co-treated with tetrabromobisphenol-S-bis(2,3-dibromopropyl ether) co-treated with hexabromobenzene] results in decreased expression of ALDH8A1 protein (PMID 18258299)
- [the compound co-treated with hexabromocyclododecane co-treated with tetrabromobisphenol A co-treated with tetrabromobisphenol-S-bis(2,3-dibromopropyl ether) co-treated with hexabromobenzene] results in increased expression of BHMT protein (PMID 18258299)
- [the compound co-treated with hexabromocyclododecane co-treated with tetrabromobisphenol A co-treated with tetrabromobisphenol-S-bis(2,3-dibromopropyl ether) co-treated with hexabromobenzene] results in decreased expression of ENO3 protein (PMID 18258299)
- [the compound co-treated with hexabromocyclododecane co-treated with tetrabromobisphenol A co-treated with tetrabromobisphenol-S-bis(2,3-dibromopropyl ether) co-treated with hexabromobenzene] results in increased expression of ENO3 protein (PMID 18258299)
- [the compound co-treated with hexabromocyclododecane co-treated with tetrabromobisphenol A co-treated with tetrabromobisphenol-S-bis(2,3-dibromopropyl ether) co-treated with hexabromobenzene] results in increased expression of FTCD protein (PMID 18258299)
- [the compound co-treated with hexabromocyclododecane co-treated with tetrabromobisphenol A co-treated with tetrabromobisphenol-S-bis(2,3-dibromopropyl ether) co-treated with hexabromobenzene] results in decreased expression of HPDA protein (PMID 18258299)
- [the compound co-treated with hexabromocyclododecane co-treated with tetrabromobisphenol A co-treated with tetrabromobisphenol-S-bis(2,3-dibromopropyl ether) co-treated with hexabromobenzene] results in decreased expression of NQO1 protein (PMID 18258299)
- [the compound co-treated with hexabromocyclododecane co-treated with tetrabromobisphenol A co-treated with tetrabromobisphenol-S-bis(2,3-dibromopropyl ether) co-treated with hexabromobenzene] results in increased expression of PRDX2 protein (PMID 18258299)
- [the compound co-treated with hexabromocyclododecane co-treated with tetrabromobisphenol A co-treated with tetrabromobisphenol-S-bis(2,3-dibromopropyl ether) co-treated with hexabromobenzene] results in increased expression of PRDX6 protein (PMID 18258299)
- [the compound co-treated with hexabromocyclododecane co-treated with tetrabromobisphenol A co-treated with tetrabromobisphenol-S-bis(2,3-dibromopropyl ether) co-treated with hexabromobenzene] results in decreased expression of TFA protein (PMID 18258299)
- [the compound co-treated with hexabromocyclododecane co-treated with tetrabromobisphenol A co-treated with tetrabromobisphenol-S-bis(2,3-dibromopropyl ether) co-treated with hexabromobenzene] results in increased expression of TKT protein (PMID 18258299)

Compound: 2,2',3,4,4',5',6-heptabromodiphenyl ether (MeSH C483839)
